Protein: STIM1 (stromal interaction molecule 1)
Organism: Homo sapiens
Source: PhosphoSitePlus regulatory sites
Protein type: Calcium-binding; Endoplasmic reticulum; Membrane protein, integral
UniProt: Q13586

Modified sites with a known effect (12):
- S257 phosphorylation: GLHRAEQsLHDLQER | function: protein conformation; activity, inhibited | process: cytoskeletal reorganization; signaling pathway regulation | PMID 31381180
- Y316 phosphorylation: NERSRQKyAEEELEQ | function: molecular association, regulation; activity, inhibited | protein binding: ORAI1 (induced); TMEM66 (disrupted) | PMID 30975919
- Y361 phosphorylation: THEVEVQyYNIKKQN | domain SOAR | function: molecular association, regulation; intracellular localization | protein binding: ORAI1 (induced) | note: Store operated calcium entry, increased vascular permeability | PMID 28218251
- T389 phosphorylation: KIKKKRNtLFGTFHV | domain SOAR | function: activity, induced; protein conformation | note: 1) ARC channel activation 2) CRAC channel inhibition; induce an extension  of the C-terminal helical region of the CC2 region of STIM1 and enables  the  selective  activation  of  the  ARC  channels | PMID 25504574; 29326165
- S486 phosphorylation: DMDEEIVsPLSMQSP | function: activity, inhibited | note: involved in suppression of store-operated calcium entry during mitosis | PMID 19881501
- S521 phosphorylation: RDLTHSDsESSLHMS | process: signaling pathway regulation | PMID 31381180
- S575 phosphorylation: LVEKLPDsPALAKKA | function: molecular association, regulation; intracellular localization; activity, inhibited; protein conformation | process: cell motility, induced | protein binding: EB1 (disrupted); CDON (induced) | note: GPER activation to inhibit SOCE; promotes myoblast differentiation; accelerates cell migration in wound-healing assays; NFAT translocation to the nucleus, multimerization | PMID 22298426; 25447552; 25562429; 28935720
- S608 phosphorylation: PSAPPGGsPHLDSSR | function: molecular association, regulation; intracellular localization; activity, inhibited; protein conformation | process: cell motility, induced | protein binding: EB1 (disrupted) | note: GPER activation to inhibit SOCE; accelerates cell migration in wound-healing assays; NFAT translocation to the nucleus, multimerization | PMID 25447552; 25562429; 28935720
- S621 phosphorylation: SRSHSPSsPDPDTPS | function: molecular association, regulation; intracellular localization; activity, inhibited; protein conformation; phosphorylation | process: cell motility, induced | protein binding: EB1 (disrupted); ORAI1 (induced) | note: GPER activation to inhibit SOCE; accelerates cell migration in wound-healing assays; NFAT translocation to the nucleus, multimerization;  phosphorylation of STIM1 at S621may increase SOCE activity | PMID 25447552; 25562429; 28935720; 33023909
- S621 O-GlcNAc: SRSHSPSsPDPDTPS | function: molecular association, regulation; activity, inhibited; phosphorylation | protein binding: EB1 (disrupted); ORAI1 (induced) | note: phosphorylation of STIM1 at S621may increase SOCE activity | PMID 33023909
- S628 phosphorylation: SPDPDTPsPVGDSRA | function: molecular association, regulation; intracellular localization | process: cytoskeletal reorganization | protein binding: EB1 (disrupted) | note: phosphorylation dissociates STIM1 from EB1 during mitosis, and excludes ER from the mitotic spindle | PMID 22748319
- S668 phosphorylation: IGEETDSsPGRKKFP | function: molecular association, regulation; intracellular localization; activity, inhibited | process: cytoskeletal reorganization | protein binding: EB1 (disrupted) | note: phosphorylation dissociates STIM1 from EB1 during mitosis, and excludes ER from the mitotic spindle; involved in suppression of store-operated calcium entry during mitosis | PMID 19881501; 22748319
